Negative regulation of the jasmonic acid (JA) signaling in Arabidopsis
Jasmonic Acid at the Crossroads of Plant Immunity and Pseudomonas syringae Virulence. Aarti Gupta, et al. Int J Mol Sci. 2020 Oct;21(20):7482. PMC7589129, Figure 3

Negative regulation of the jasmonic acid (JA) signaling in Arabidopsis. (a) JAZs bind to transcription factors (TFs), such as JAM1 and JAM2, and compete with MYC2 for binding to the promoters of JA-responsive genes to repress their transcription []. (b) JAZ proteins (e.g., JAZ8) also interact with JASMONATE-ASSOCIATED VQ MOTIF GENE 1 (JAV1) and WRKY51 to form a “JJW” co-repressor complex. The JJW complex, in turn, binds to the promoter of JA-biosynthetic genes (e.g., AOS) and represses their expression, inhibiting JA biosynthesis []. (c) MYC2 is polyubiquitinated by PUB10 and is targeted for degradation, while it is stabilized by UBP12- and UBP13-mediated deubiquitination [,]. (d) The JA-signaling pathway is subjected to feedback regulation by a CUL3BPM E3 ligase system. The BPM proteins interact with MYC2, 3, and 4 and associate these proteins with the CUL3 BPM E3 ligase complex for ubiquitination and subsequent breakdown. This process leads to the transcription repression of the downstream JA-responsive genes []. Bars show repression, and L-bars indicate repression of gene transcription. Cross indicates the inability of proteins to bind to DNA sequences. AOS, ALLENE OXIDE SYNTHASE; BPM, ((BTB/POZ (BROAD COMPLEX, TRAMTRACK, BRIC-A-BRAC/POX VIRUS, AND ZINC FINGER DOMAIN) and MATH (MEPRIN AND TRAF HOMOLOGY DOMAIN)); CUL3, CULIN3; JAM, JA-ASSOCIATED MYC2-LIKE; JAV1, JASMONATE-ASSOCIATED VQ MOTIF GENE 1; JAZ, JASMONATE ZINC-FINGER EXPRESSED IN INFLORESCENCE MERISTEM (ZIM)-DOMAIN PROTEIN; JJW, JAV1, JAZ, WRKY51; MED25, a subunit of the MEDIATOR transcriptional co-activator complex; MYC, MYELOCYTOMATOSIS; PUB10, PLANT U-BOX PROTEIN 10; UBP, UBIQUITIN-SPECIFIC PROTEASE.

Automatic matches of the figure's words to Homo sapiens gene names (unchecked): F11R, ZNF346, JAM2, CUL3, MYC
